# Triprolidine H1-Antihistamine Blood Vessel Constriction Action Pathway (SMP0174982, PW176669)

Organism: Homo sapiens
Category: Metabolite Pathway / Drug Action

## Proteins
Calmodulin; Phospholipase; Kinase; Nitric oxide synthase

## Genes in the diagram
GNAQ, PLCB1, PRKCA, HRH1, NOS3, PPP1CB, CACNA1A, CACNB1, CACNA2D2, ITPR1, MYL3, CALM1, MYLK

## Compounds and other labels in the diagram
Arachidonic acid; Histamine; Inhibition; Ligand; Nitric oxide; Superoxide; Triprolidine

## Description
Clemastine is a first-generation ethanolamine H1-antihistamine. H1-antihistamines interfere with the agonist action of histamine at the H1 receptor and are administered to attenuate inflammatory process in order to treat conditions such as allergic rhinitis, allergic conjunctivitis, and urticaria. H1-antihistamines act on H1 receptors in T-cells to inhibit the immune response, in blood vessels to constrict dilated blood vessels, and in smooth muscles of lungs and intestines to relax those muscles. Allergies causes blood vessel dilation which causes swelling (edema) and fluid leakage. Clemastine inhibits the H1 histamine receptor on blood vessel endothelial cells. This normally activates the Gq signalling cascade which activates phospholipase C which catalyzes the production of Inositol 1,4,5-trisphosphate (IP3) and Diacylglycerol (DAG). Because of the inhibition, IP3 doesn't activate the release of calcium from the sarcoplasmic reticulum, and DAG doesn't activate the release of calcium into the cytosol of the endothelial cell. This causes a low concentration of calcium in the cytosol, and it, therefore, cannot bind to calmodulin. Calcium bound calmodulin is required for the activation of the calmodulin-binding domain of nitric oxide synthase. The inhibition of nitric oxide synthesis prevents the activation of myosin light chain phosphatase. This causes an accumulation of myosin light chain-phosphate which causes the muscle to contract and the blood vessel to constrict, decreasing the swelling and fluid leakage from the blood vessels caused by allergens.

## References
PMID 22035879, PMID 7913608, PMID 2174351, PMID 26499181, PMID 11752352, PMID 2890562, PMID 6701456, PMID 6387510, PMID 4074605, PMID 6449094, PMID 29126136, PMID 6385987, PMID 7925473, PMID 12508121, PMID 3417683, PMID 3357795, PMID 2789520